1,7-dimethylxanthine
organism not stated, Comparative Toxicogenomics Database, MeSH C021183

1,7-dimethylxanthine results in decreased activity of protein:
- PARP1 (PMID 19962977)
